Pathway figure: A functional interaction pattern related to the MAPK signaling pathway
Paper: Discovering functional interaction patterns in protein-protein interaction networks. Mehmet E Turanalp, et al. BMC Bioinformatics. 2008;9:276-276. PMC2442100, F10

Caption: A functional interaction pattern related to the MAPK signaling pathway. A frequent functional interaction pattern which has a supporting embedding that completely overlaps with the MAPK signalling pathway.
